SO4705 regulon
Shewanella sp ANA-3, RegPrecise 3

Regulator family: XRE
Regulator locus tag: Shewana3_4059
Regulog: SO4705 - Shewanellaceae
Regulator type: Transcription factor
Regulation mode: repressor
Size: 2 genes in 2 operons
Method: comparative genomics reconstruction; positions are relative to the first gene's start codon

Regulated operons:
Operon SO4705
  Site: TTGTAGTCTAGTCTTTTTTTGACTACAA at -65 (score 7.3)
  SO4705 (Shewana3_4059): transcriptional regulator, XRE family
Operon SO4706
  Site: TTGTAGTCAAAAAAAGACTAGACTACAA at -171 (score 7.3)
  SO4706 (Shewana3_4060): Malate synthase-related protein
